docosahexaenoate biosynthesis III (6-desaturase, mammals) (MetaCyc pathway; reactions matched in BKMS-react)

- acyl-CoA 6-desaturase (EC 1.14.19.3) [Homo sapiens FADS2; Mus musculus Fads2]: (9Z,12Z,15Z,18Z,21Z)-Tetracosapentaenoyl-CoA + 2 Ferrocytochrome b5 + Oxygen + 2 H+ <=> (6Z,9Z,12Z,15Z,18Z,21Z)-Tetracosahexaenoyl-CoA + 2 Ferricytochrome b5 + 2 H2O
   note: natural substrates, protein
   ids: MetaCyc RXN-16132
- very-long-chain enoyl-CoA reductase (EC 1.3.1.93) [Homo sapiens TECR; Mus musculus Tecr; Saccharomyces cerevisiae S288C TSC13; Arabidopsis thaliana ECR]: (9Z,12Z,15Z,18Z,21Z)-tetracosapentaenoyl-CoA + NADP+ = (2E,9Z,12Z,15Z,18Z,21Z)-tetracosahexaenoyl-CoA + NADPH + H+
   note: natural substrates
   ids: MetaCyc RXN-16131
- acyl-CoA oxidase (EC 1.3.3.6) [Homo sapiens ACOX1, ACOX2, ACOX3; Mus musculus Acox1, Acox2, Acox3; Saccharomyces cerevisiae S288C POX1; Arabidopsis thaliana ACX1.2, ACX3.2, ACX1, ACX2, ACX3, ACX4, At3g06690]: (6Z,9Z,12Z,15Z,18Z,21Z)-Tetracosahexaenoyl-CoA + Oxygen <=> (2E,6Z,9Z,12Z,15Z,18Z,21Z)-Tetracosaheptaenoyl-CoA + Hydrogen peroxide
   note: natural substrates
   ids: KEGG R07934; MetaCyc RXN-16134
- acetyl-CoA C-acyltransferase (EC 2.3.1.16) [Homo sapiens HADHB, SCP2, ACAA1, ACAA2; Mus musculus Hadhb, Scp2, Acaa1a, Acaa1b, Acaa2; Saccharomyces cerevisiae S288C POT1; Escherichia coli K-12 fadA, fadI; Arabidopsis thaliana KAT1, PED1, KAT5; Bacillus subtilis subsp. subtilis str. 168 fadA]; propanoyl-CoA C-acyltransferase (EC 2.3.1.176) [Homo sapiens SCP2; Mus musculus Scp2]: (4Z,7Z,10Z,13Z,16Z,19Z)-Docosahexaenoyl-CoA + Acetyl-CoA <=> CoA + (6Z,9Z,12Z,15Z,18Z,21Z)-3-Oxotetracosahexaenoyl-CoA
   note: natural substrates
   ids: KEGG R07937; MetaCyc RXN-16137
-  (EC 2.3.1): (4Z,7Z,10Z,13Z,16Z,19Z)-docosahexaenoyl-CoA + glycerolipid = [glycerolipid]-(4Z,7Z,10Z,13Z,16Z,19Z)-docosahexaenoate + coenzyme A
   note: natural substrates
   ids: MetaCyc RXN-16103
-  (EC 2.3.1): malonyl-CoA + (5Z,8Z,11Z,14Z,17Z)-icosapentaenoyl-CoA + H+ = (5Z,8Z,11Z,14Z,17Z)-3-oxodocosapentaenoyl-CoA + coenzyme A + CO2
   note: natural substrates
   ids: MetaCyc RXN-13442
-  (EC 2.3.1): malonyl-CoA + (7Z,10Z,13Z,16Z,19Z)-docosapentaenoyl-CoA + H+ = (9Z,12Z,15Z,18Z,21Z)-3-oxotetracosapentaenoyl-CoA + coenzyme A + CO2
   note: natural substrates
   ids: MetaCyc RXN-16082
- very-long-chain 3-oxoacyl-CoA reductase (EC 1.1.1.330) [Homo sapiens HSD17B12; Mus musculus Hsd17b12; Saccharomyces cerevisiae S288C IFA38; Arabidopsis thaliana KCR1]: (3R,5Z,8Z,11Z,14Z,17Z)-3-hydroxydocosapentaenoyl-CoA + NADP+ = (5Z,8Z,11Z,14Z,17Z)-3-oxodocosapentaenoyl-CoA + NADPH + H+
   note: natural substrates
   ids: MetaCyc RXN-13443
- very-long-chain 3-oxoacyl-CoA reductase (EC 1.1.1.330) [Homo sapiens HSD17B12; Mus musculus Hsd17b12; Saccharomyces cerevisiae S288C IFA38; Arabidopsis thaliana KCR1]: (3R,5Z,8Z,11Z,14Z,17Z)-3-hydroxydocosapentaenoyl-CoA + NAD+ = (5Z,8Z,11Z,14Z,17Z)-3-oxodocosapentaenoyl-CoA + NADH + H+
   note: natural substrates
   ids: MetaCyc RXN-13443_WOP
- very-long-chain (3R)-3-hydroxyacyl-CoA dehydratase (EC 4.2.1.134) [Homo sapiens HACD1, HACD2, HACD3, HACD4; Mus musculus Hacd1, Hacd2, Hacd3, Hacd4; Saccharomyces cerevisiae S288C PHS1; Arabidopsis thaliana PAS2]: (3R,5Z,8Z,11Z,14Z,17Z)-3-hydroxydocosapentaenoyl-CoA = (2E,7Z,10Z,13Z,16Z,19Z)-docosahexaenoyl-CoA + H2O
   note: natural substrates
   ids: MetaCyc RXN-13444
- very-long-chain enoyl-CoA reductase (EC 1.3.1.93) [Homo sapiens TECR; Mus musculus Tecr; Saccharomyces cerevisiae S288C TSC13; Arabidopsis thaliana ECR]: (2E,7Z,10Z,13Z,16Z,19Z)-docosahexaenoyl-CoA + reduced two electron carrier = (7Z,10Z,13Z,16Z,19Z)-docosapentaenoyl-CoA + oxidized electron carrier
   note: natural substrates, generic
   ids: MetaCyc RXN-13445
- very-long-chain 3-oxoacyl-CoA reductase (EC 1.1.1.330) [Homo sapiens HSD17B12; Mus musculus Hsd17b12; Saccharomyces cerevisiae S288C IFA38; Arabidopsis thaliana KCR1]: (3R,9Z,12Z,15Z,18Z,21Z)-3-hydroxytetracosapentaenoyl-CoA + NADP+ = (9Z,12Z,15Z,18Z,21Z)-3-oxotetracosapentaenoyl-CoA + NADPH + H+
   note: natural substrates
   ids: MetaCyc RXN-16129
- very-long-chain (3R)-3-hydroxyacyl-CoA dehydratase (EC 4.2.1.134) [Homo sapiens HACD1, HACD2, HACD3, HACD4; Mus musculus Hacd1, Hacd2, Hacd3, Hacd4; Saccharomyces cerevisiae S288C PHS1; Arabidopsis thaliana PAS2]: (3R,9Z,12Z,15Z,18Z,21Z)-3-hydroxytetracosapentaenoyl-CoA = (2E,9Z,12Z,15Z,18Z,21Z)-tetracosahexaenoyl-CoA + H2O
   note: natural substrates
   ids: MetaCyc RXN-16130
- enoyl-CoA hydratase (EC 4.2.1.17) [Homo sapiens HADHA, ECHS1, EHHADH; Mus musculus Hadha, Echs1, Ehhadh; Escherichia coli K-12 fadB, fadJ, paaF; Arabidopsis thaliana AIM1, ECHIA, At4g16800, MFP2; Bacillus subtilis subsp. subtilis str. 168 fadB]: (3S,6Z,9Z,12Z,15Z,18Z,21Z)-3-hydroxytetracosahexaenoyl-CoA = (2E,6Z,9Z,12Z,15Z,18Z,21Z)-tetracosaheptaenoyl-CoA + H2O
   note: natural substrates
   ids: MetaCyc RXN-16135
-  (EC 1.1.1): (3S,6Z,9Z,12Z,15Z,18Z,21Z)-3-hydroxytetracosahexaenoyl-CoA + NAD+ = (6Z,9Z,12Z,15Z,18Z,21Z)-3-oxotetracosahexaenoyl-CoA + NADH + H+
   note: natural substrates
   ids: MetaCyc RXN-16136
Gene names in square brackets are Swiss-Prot proteins with that EC number.